Pathway figure: Biosynthetic pathways of branched short-chain alcohols and esters and their regulation in S
Paper: Biosynthesis, regulation, and engineering of microbially produced branched biofuels. Wenqin Bai, et al. Biotechnol Biofuels. 2019;12:84. PMC6461809, Fig. 1
Possible Homo sapiens genes, matched automatically to the figure's text: ADH1C, ADH1B, ADH6, ADH4, ALDH7A1, ADH5, ALDH1A1, ADH7, ADHFE1, WDTC1, ALDH3B1, ALDH9A1, ALDH3A2, ADH1A, ALDH5A1, ALDH1A2, TCF23, ALDH3A1, ALDH1A3, ALDH2, IVD

Caption: Biosynthetic pathways of branched short-chain alcohols and esters and their regulation in S. cerevisiae. a Biosynthesis of branched-chain amino acids from pryurate is shown by red arrows. IlvI: acetolactate synthase large subunit; IlvH: acetolactate synthase small subunit; IlvC: 2-hydroxy-3-ketol-acid reductoisomerase; IlvD: dihydroxy-acid hydratase; AlsS: acetolactate synthase; IlvG: acetolactate synthase II large subunit; IlvM: acetolactate synthase II large subunit; LeuA: 2-isopropylmalate synthase; LeuB: 3-propylmalate dehydrogenase; LeuC/D: isopropylmalate isomerase; CimA: citramalate synthase. The Ehrlich pathway in S. cerevisiae is shown in black arrows. TA: transaminase; KDC: α-ketoacid decarboxylase; ADH: alcohol dehydrogenases; ALDH: aldehyde dehydrogenase; ALR: aldehyde reductase; ATF: alcohol acetyltransferases. b A schematic overview of the regulation of branched short-chain alcohols and esters biosynthesis in S. cerevisiae
